Organism: Homo sapiens

Regulation collected from pathway and interaction resources:
1. CEACAM1 (Cell adhesion molecule CEACAM1) acts on [this gene product] [CellChatDB, CellPhoneDB, ICELLNET, Lit-BM-17; PMID 11590190, 35922511, 21982860]
2. [this gene product] ([this gene product]) acts on [this gene product] [Cellinker, HINT, IntAct; PMID 32589946, 18086185, 26483485]
3. CEACAM6 (Cell adhesion molecule CEACAM6) acts on [this gene product] [CellPhoneDB, Cellinker, Lit-BM-17; PMID 11590190, 21982860]
4. CD1D (Antigen-presenting glycoprotein CD1d) acts on [this gene product] [CellChatDB, CellPhoneDB; PMID 24104458]
5. CD8A (T-cell surface glycoprotein CD8 alpha chain) acts on [this gene product] [CellChatDB, CellPhoneDB; PMID 24104458]
6. Signalling regulators without a cited paper, each activates [this gene product]: CSF2 [Wang]
7. Signalling regulators without a cited paper, each inhibits [this gene product]: SOX9 [Wang]
8. CTNNB1 (Catenin beta-1) induces transcription of [this gene product] [TFactS; PMID 15890249]
9. HIF1A (Hypoxia-inducible factor 1-alpha) induces transcription of [this gene product] [DoRothEA-A, ExTRI, HTRI, HTRIdb, NTNU.Curated, TFe, DoRothEA confidence A; PMID 17657737]
10. MYC (Myc proto-oncogene protein) induces transcription of [this gene product] [DoRothEA-A, HTRI, HTRIdb, RegNetwork, TRED, DoRothEA confidence A; PMID 12695333]
11. SP1 (Transcription factor Sp1) induces transcription of [this gene product] [ENCODE-distal, ExTRI, NTNU.Curated, RegNetwork, TRED, DoRothEA confidence D; PMID 7641207]
12. USF1 (Upstream stimulatory factor 1) induces transcription of [this gene product] [ENCODE-distal, ExTRI, RegNetwork, TRED, TRRUST, DoRothEA confidence A; PMID 7876096]
13. USF2 (Upstream stimulatory factor 2) induces transcription of [this gene product] [ENCODE-distal, RegNetwork, TRED, TRRUST, DoRothEA confidence A; PMID 7876096]
14. Small molecules without a cited paper, each acts on [this gene product]: 123631 [CancerDrugsDB]
15. Binding partners, no direction known: EWSR1 [HPRD, SPIKE; PMID 16189514, 16713569]; HNRNPM [HPRD, SPIKE; PMID 11406629, 16189514]

Intercellular roles and location: adhesion, cell adhesion, cell surface, cell surface ligand, extracellular, ligand, peripheral, plasma membrane, receptor, transmembrane, transmembrane predicted

Target: CEACAM5
Identifier: P06731
Protein name: Cell adhesion molecule CEACAM5